Reaction: 1-deoxyxylonojirimycin [side 1] + H(+) [side 1] + ADP [side 1] + phosphate [side 1] = 1-deoxyxylonojirimycin [side 2] + ATP [side 1] + H2O [side 1]
Mass and charge balanced. Transport between compartments.
Compounds:
- 1-deoxyxylonojirimycin (MNXM1107141; metacycM:1-DEOXYXYLONOJIRIMYCIN), C5H12NO3, charge 1, SMILES O[C@H]1[C@H](O)C[NH2+]C[C@@H]1O
- H(+) (MNXM1; mnx:PROTON), H, charge 1, SMILES [H+]
- ADP (MNXM40333; chebi:456216), C10H12N5O10P2, charge -3, SMILES NC1=NC=NC2=C1N=CN2[C@@H]1O[C@H](COP(=O)([O-])OP(=O)([O-])[O-])[C@@H](O)[C@H]1O
- phosphate (MNXM9; chebi:43474), HO4P, charge -2, SMILES [H]OP(=O)([O-])[O-]
- ATP (MNXM3; chebi:30616), C10H12N5O13P3, charge -4, SMILES NC1=NC=NC2=C1N=CN2[C@@H]1O[C@H](COP(=O)([O-])OP(=O)([O-])OP(=O)([O-])[O-])[C@@H](O)[C@H]1O
- H2O (WATER; mnx:WATER), H2O, charge 0, SMILES [H]O[H]

The same reaction in each source database:
- ModelSEED: H2O [inside] + ATP [inside] + 1-deoxyxylonojirimycin [outside] = ADP [inside] + Phosphate [inside] + H+ [inside] + 1-deoxyxylonojirimycin [inside]

Names: monosaccharide-transporting ATPase; 3.6.3.17-RXN.ce.metaexp.1-DEOXYXYLONOJIRIMYCIN_1-DEOXYXYLONOJIRIMYCIN; ATP phosphohydrolase (monosaccharide-importing)
EC numbers: 3.6.3.17 (Transferred entry: 7.5.2.8)
Source identifiers: ModelSEED rxn18359
MetaNetX MNXR174683
